mmu-miR-1198-3p
Mus musculus, miRTarBase

Content: experimentally tested microRNA to target interactions; genes are those of the organism named

Weak evidence from HITS-CLIP, PMID 21258322 (3):
- Lars2 (leucyl-tRNA synthetase, mitochondrial)
- Lsm11 (U7 snRNP-specific Sm-like protein LSM11)
- Zfp322a (zinc finger protein 322A)
